FLC2 (SGD:S000000049)
GO-CAM causal activity model. Organism: Saccharomyces cerevisiae S288C.

Annotated activities:
- FLC2 has FAD transmembrane transporter activity [mutant phenotype: PMID 16717099]
- FLC2 acts in transmembrane transport [mutant phenotype: PMID 16717099]
- FLC2 acts in fungal-type cell wall biogenesis [mutant phenotype: PMID 16717099]
- FLC2 acts in sphingolipid biosynthetic process [genetic interaction: PMID 27462707]
- FLC2 acts in cellular hypotonic response [mutant phenotype: PMID 25573187]
- FLC2 acts in protein folding [mutant phenotype: PMID 16717099]
- FLC2 acts in calcium ion homeostasis [mutant phenotype: PMID 25573187]
- FLC2 acts in FAD transport [mutant phenotype: PMID 16717099]
Other statements:
- FLC2 (located in cytoplasm) [high throughput direct assay: PMID 14562095]
- FLC2 (located in endoplasmic reticulum) [direct assay: PMID 16717099]